Glycogen degradation in Escherichia coli O45:K1 (strain S88 / ExPEC)

Class: Glycan degradation

Member: Glycogen debranching enzyme, gene glgX (ECS88_3829), UniProt B7MDR6, EC 3.2.1.196
  Hydrolysis of (1->6)-alpha-D-glucosidic linkages to branches with degrees of polymerization of three or four glucose residues in limit dextrin.
  Function: Removes maltotriose and maltotetraose chains that are attached by 1,6-alpha-linkage to the limit dextrin main chain, generating a debranched limit dextrin.
  Evidence for the pathway: by sequence model
